Organism: Methanohalophilus mahii (strain ATCC 35705 / DSM 5219 / SLP)

Sub-pathway: O-acetyl-L-homoserine from L-homoserine
Step 1 of 1: Homoserine O-acetyltransferase, gene metXA (Mmah_0386), UniProt D5E9R7, EC 2.3.1.31
  L-homoserine + acetyl-CoA = O-acetyl-L-homoserine + CoA [RHEA:13701] PMID:28581482
  Location: Cytoplasm
  Function: Transfers an acetyl group from acetyl-CoA to L-homoserine, forming acetyl-L-homoserine.
  Evidence for the pathway: by sequence model

Pathway: L-methionine biosynthesis via de novo pathway (amino-acid biosynthesis) in Methanohalophilus mahii (strain ATCC 35705 / DSM 5219 / SLP).
